# NBN (nibrin)

Organism: Homo sapiens
Source: PhosphoSitePlus regulatory sites

Modified sites with a known effect (13):
- K208 acetylation: DEPSIGSkNVDLSGR | function: phosphorylation | process: cell cycle regulation; apoptosis, induced; DNA repair, inhibited | PMID 17612497; 28869605
- K233 acetylation: TFIFLNAkQHKKLSS | domain NIBRIN_BRCT_II | function: phosphorylation | process: cell cycle regulation; apoptosis, induced; DNA repair, inhibited | PMID 17612497; 28869605
- S278 phosphorylation: VDTGITNsQTLIPDC | domain NIBRIN_BRCT_II | function: phosphorylation | process: cell cycle regulation; apoptosis, induced; chromatin organization, altered | note: phosphorylation of RFA2; important for apoptosis induction; S phase checkpoint; telomere maintenance | PMID 12861053; 14707289; 18003706; 18644472
- K334 acetylation: GHPSTGLkTTTPGPS | function: phosphorylation | process: cell cycle regulation; apoptosis, induced | note: inhibits phosphorylation at S343 | PMID 17612497
- S343 phosphorylation: TTPGPSLsQGVSVDE | function: activity, induced; acetylation; phosphorylation | process: cell cycle regulation; carcinogenesis, induced; DNA repair, induced; apoptosis, induced; chromatin organization, altered; cell growth, altered | PMID 10802669; 12861053; 14707289; 15733840; 17431132; 17526493; 18003706; 18644472; 24876101; 33568520
- S432 phosphorylation: RIPNYQLsPTKLPSI | function: molecular association, regulation; intracellular localization | process: cell cycle regulation; chromatin organization, altered; DNA repair, altered; apoptosis, inhibited | protein binding: TRF2 (disrupted) | note: radioprotective effects; recruitment of Apollo/SNM1B to leading strand telomeres, regulates telomere repair choice | PMID 22927831; 28216226
- K441 acetylation: TKLPSINkSKDRASQ | function: phosphorylation | process: cell cycle regulation; apoptosis, induced | note: inhibits phosphorylation at S343 | PMID 17612497
- K504 acetylation: TPSLWKNkEQHLSEN | function: phosphorylation | process: cell cycle regulation; apoptosis, induced | note: inhibits phosphorylation at S343 | PMID 17612497
- K544 acetylation: SKSHAAEkLRSNKKR | function: phosphorylation | process: cell cycle regulation; apoptosis, induced | note: inhibits phosphorylation at S343 | PMID 17612497
- K665 acetylation: EFRSLVIkNSTSRNP | function: phosphorylation | process: cell cycle regulation; apoptosis, induced | note: inhibits phosphorylation at S343 | PMID 17612497
- K690 acetylation: KNFKKFKkVTYPGAG | domain Nbs1_C | function: phosphorylation | process: cell cycle regulation; apoptosis, induced; DNA repair, inhibited | PMID 17612497; 28869605
- K698 acetylation: VTYPGAGkLPHIIGG | domain Nbs1_C | function: phosphorylation | process: cell cycle regulation; apoptosis, induced | note: inhibits phosphorylation at S343 | PMID 17612497
- K715 acetylation: LIAHHARkNTELEEW | domain Nbs1_C | function: phosphorylation | process: cell cycle regulation; apoptosis, induced | note: inhibits phosphorylation at S343 | PMID 17612497

Protein type: Cell cycle regulation; DNA repair, damage
UniProt: O60934
